Deleted entry
EC 1.3.1.61
Class: Oxidoreductases > Acting on the CH-CH group of donors > With NAD+ or NADP+ as acceptor

Comment
  Deleted entry: terephthalate 1,2-cis-dihydrodiol dehydrogenase. Enzyme is identical to EC 1.3.1.53, (3S,4R)-3,4-dihydroxycyclohexa-1,5-diene-1,4-dicarboxylate dehydrogenase

History
  EC 1.3.1.61 created 2000, deleted 2007
